Hippo signaling pathway
The Hippo pathway in tissue homeostasis and regeneration. Yu Wang, et al. Protein Cell. 2017 May;8(5):349-359. PMC5413598, Figure 1

The Hippo signaling pathway. Major mammalian Hippo signaling pathway components and their Drosophila orthologues are also shown. Abbreviations: Yes Associated Protein (YAP), Transcriptional Co-Activator With PDZ-Binding Motif (TAZ, also known as WWTR1), TEA Domain Transcription Factor (TEAD), Vestigial Like Family Member 4 (VGLL4), Large Tumor Suppressor Kinase 1/2 (LATS1/2), Mammalian STE20-Like Protein Kinase 1/2 (MST1/2, also known as STK4/3), MOB Kinase Activator 1 (MOB1), Salvador (SAV1), Mitogen-Activated Protein Kinase Kinase Kinase Kinase (MAP4K), Neurofibromin 2 (NF2, also known as Merlin), Yorkie (Yki), Hippo (Hpo), Warts (Wts), Merlin (Mer), Misshapen (Msn), Happyhour (Hppy), Salvador (Sav), Marts (Mats), Scalloped (Sd), Tondu-domain-containing Growth Inhibitor (Tgi)

Automatic matches of the figure's words to Homo sapiens gene names (unchecked): NF2, MST1, SAV1, MSN, LATS1, LATS2, VGLL4
